Permethrin
Tribolium castaneum, Comparative Toxicogenomics Database, MeSH D026023

Permethrin results in increased expression of mRNA:
- CYP4G7 (PMID 25607733)
